Pathway figure: Interplay between cGMP and Calcium Signaling in Alzheimer’s Disease
Paper: The Interplay between cGMP and Calcium Signaling in Alzheimer’s Disease. Aileen Jehle, et al. Int J Mol Sci. 2022 Jul;23(13):7048. PMC9266933, F1

Caption: cGMP signaling pathway. cGMP production is induced via activation of either NOS or natriuretic peptides (NPs). NO activates NO-GC in the cytosol, and pGC-A and pGC-B produce cGMP in the membranous fraction. cGMP stimulates cGK, which phosphorylates target proteins. cGMP is degraded by PDEs. PDE5 and 9 are cGMP-specific, and PDE1, 2, 3, and 10 are dual-substrate PDEs, degrading both cAMP and cGMP. NOS: nitric oxide synthase; iNOS: inducible NOS; eNOS: endothelial NOS; nNOS: neuronal NOS; NO-GC: soluble guanylate cyclase; Nrf2: Nuclear factor erythroid 2-related factor 2 cGMP: cyclic guanosine-3′,5′-monophosphate; NF-κB: nuclear factor κB; ANP: atrial natriuretic peptide; BNP: brain natriuretic peptide; CNP: C-type natriuretic peptide; pGC-A: particulate guanylate cyclase A; pGC-B: particulate guanylate cyclase B; cGK: cyclic guanosine monophosphate-dependent protein kinase, also known as protein kinase G (PKG); PDE: phosphodiesterase; CNCG: cyclic nucleotide-gated channel; pCREB: phosphorylated cyclic adenosin monophosphate (cAMP) response element-binding protein.
